Drug group: Ceftazidime
KEGG drug group DG00571

## Class
* Antibacterial
* DG01710  beta-Lactam antibiotic
* DG01714  Cephalosporin skeleton group
* DG01488  Cephem
* DG01776  Third-generation cephalosporin
* DG01804  Oxyimino beta-lactam

## Members
* D07654  Ceftazidime (INN)
* D00921  Ceftazidime (USP); Ceftazidime hydrate (JP18)  <JP/US>

## Comment
* ATC code: J01DD02
